Organism: Homo sapiens
Source: DisGeNet, disease

Members (6):
ALDH2, HCAR2, OXT, PTGS1, TPSAB1, VIP

Category: Flushing